Kinetic measurements of one enzymatic reaction
Escherichia coli: N-hydroxyarylamine O-acetyltransferase (EC 2.3.1.118).
  forward direction; rate law Ping Pong Bi Bi; recombinant; pH 7.4, 37 °C; concentration(Acetyl-CoA) 0.0005 M, Vmax/Km(Isoniazid) 0.004833 l g^-1 s^-1, Vmax 2.833e-06 mol s^-1 g^-1, Km(Isoniazid) 0.00059 M, concentration(Isoniazid) 0 to 0.002 M
Mycobacterium smegmatis: arylamine N-acetyltransferase (EC 2.3.1.5), nat (O86309). Source: Cloning and characterization of arylamine N-acetyltransferase genes from Mycobacterium smegmatis and Mycobacterium tuberculosis: increased expression results in isoniazid resistance (PMID 9973365).
  forward direction; recombinant; pH 7.5; Km(Isoniazid) 2.5e-05 M, Vmax/Km(Isoniazid) 0.042 l g^-1 s^-1

Reaction: Acetyl-CoA + Isoniazid <-> Coenzyme A + N-Acetylisoniazid (SABIO-RK)
Pathways: Drug metabolism - other enzymes
KEGG Reaction: R08248
MetaNetX Reaction: MNXR111803